Ortholog: transcription activator MSS11
KEGG ortholog K19816
Symbol: MSS11

[Pathways]
MAPK signaling pathway - yeast (map04011)

[Functional classification]
KEGG Orthology (KO) > Brite Hierarchies > Protein families: genetic information processing > Transcription factors
Transcription factors > Eukaryotic type > Other transcription factors > Others

[Genes in model organisms]
Saccharomyces cerevisiae (budding yeast): MSS11

[References]
Gagiano M et al. Mss11p is a transcription factor regulating pseudohyphal differentiation, invasive growth and starch metabolism in Saccharomyces cerevisiae in response to nutrient availability. Mol Microbiol 47:119-34 (2003) doi:10.1046/j.1365-2958.2003.03247.x
van Dyk D et al. Mss11p is a central element of the regulatory network that controls FLO11 expression and invasive growth in Saccharomyces cerevisiae. Genetics 169:91-106 (2005) doi:10.1534/genetics.104.033704
